yaci and bcma stimulation of b cell immune responses
Signed pathway graph from BioCarta. Organism: Homo sapiens.

APRIL/BCMA/TRAF6/TRAF5/TRAF3 is a complex of TNFSF13, BCMA/TRAF6/TRAF5/TRAF3
APRIL/TACI/TRAF6/TRAF5/TRAF2 is a complex of TNFSF13, TACI/TRAF6/TRAF5/TRAF2
BAFF/BCMA/TRAF6/TRAF5/TRAF3 is a complex of TNFSF13B, BCMA/TRAF6/TRAF5/TRAF3
BAFF/TACI/TRAF6/TRAF5/TRAF2 is a complex of TNFSF13B, TACI/TRAF6/TRAF5/TRAF2

Genes (6): TNFSF13, TNFSF13B, TRAF2, TRAF3, TRAF5, TRAF6